TTC3 (tetratricopeptide repeat domain 3)
Homo sapiens, PhosphoSitePlus regulatory sites

Protein type: Cell development/differentiation; EC 6.3.2.-; EC 6.3.2.19; Ligase; UBIQUITIN LIGASE; Ubiquitin conjugating system; Ubiquitin ligase
UniProt: P53804

Modified sites with a known effect (1):
- S378 phosphorylation: AYTPRSLsAPIFTTS | function: ubiquitination; enzymatic activity, induced | process: cell cycle regulation | note: facilitates proteasomal degradation of Akt1 | PMID 20059950
